L-histidine biosynthesis in Methanothrix thermoacetophila (strain DSM 6194 / JCM 14653 / NBRC 101360 / PT) (Methanosaeta thermophila)

Class: Amino-acid biosynthesis

Sub-pathway: L-histidine from 5-phospho-alpha-D-ribose 1-diphosphate
Step 3 of 9: Phosphoribosyl-AMP cyclohydrolase, gene hisI (Mthe_1155), UniProt A0B8B3, EC 3.5.4.19
  1-(5-phospho-beta-D-ribosyl)-5'-AMP + H2O = 1-(5-phospho-beta-D-ribosyl)-5-[(5-phospho-beta-D-ribosylamino)methylideneamino]imidazole-4-carboxamide [RHEA:20049]
  Cofactors: Mg(2+), Zn(2+)
  Location: Cytoplasm
  Function: Catalyzes the hydrolysis of the adenine ring of phosphoribosyl-AMP.
  Evidence for the pathway: by sequence model
Step 4 of 9: 1-(5-phosphoribosyl)-5-[(5-phosphoribosylamino)methylideneamino] imidazole-4-carboxamide isomerase, gene hisA (Mthe_1003), UniProt A0B7W4, EC 5.3.1.16
  1-(5-phospho-beta-D-ribosyl)-5-[(5-phospho-beta-D-ribosylamino)methylideneamino]imidazole-4-carboxamide = 5-[(5-phospho-1-deoxy-D-ribulos-1-ylimino)methylamino]-1-(5-phospho-beta-D-ribosyl)imidazole-4-carboxamide [RHEA:15469]
  Location: Cytoplasm
  Evidence for the pathway: by sequence model
